A human disease entry

## Pathogens
* Junin mammarenavirus

Name of this disease: Argentine hemorrhagic fever
KEGG disease H01541
Category: Viral infectious disease

Argentine hemorrhagic fever is an infectious disease caused by Junin virus (JUNV), a New World arenavirus in the Arenaviridae family of -ssRNA viruses, and transmitted by rodents. JUNV was first isolated in 1958 in Argentine.

## Parent group
* South American hemorrhagic fever
* Arenaviral hemorrhagic fever

## Classification
* Human diseases in ICD-11 classification > 01 Certain infectious or parasitic diseases > Certain zoonotic viral diseases > 1D61  Arenavirus disease
* Genome-based classification of infectious diseases > Viral infections > Infections caused by -ssRNA viruses

## Cross-references
* ICD-11: 1D61.0
* MeSH: D006478

## References
* Enria DA et al. Treatment of Argentine hemorrhagic fever. Antiviral Res 78:132-9 (2008) doi:10.1016/j.antiviral.2007.10.010
* Groseth A et al. Tacaribe virus but not junin virus infection induces cytokine release from primary human monocytes and macrophages. PLoS Negl Trop Dis 5:e1137 (2011) doi:10.1371/journal.pntd.0001137
